A lipid-related gene of Mus musculus (LIPID MAPS Proteome Database).

EC Number: 2.4.99.-
Function: May be involved in the synthesis of gangliosides GD1c, GT1a, GQ1b and GT3 from GD1a, GT1b, GM1b and GD3 respectively.
Pathway: Protein modification; protein glycosylation.
Similarity: Belongs to the glycosyltransferase 29 family. {ECO:0000305}.
Subcellular Location: Golgi apparatus membrane {ECO:0000305}; Single-pass type II membrane protein {ECO:0000305}.
Tissue Specificity: Highly expressed in brain. Expressed at low levels in other tissues, including liver, testis, lung, placenta and spleen.
KEGG pathways: Glycosphingolipid biosynthesis - ganglio series; Metabolic pathways
Reactome pathways: Sialic acid metabolism
GO function: alpha-N-acetylneuraminate alpha-2,8-sialyltransferase activity (IDA)
GO process: protein glycosylation (IEA); sialylation (IDA)
GO component: integral component of Golgi membrane (IEA)
Domains: Glycosyl transferase, family 29; Sialyltransferase

Together, these records describe St8sia5, ST8 alpha-N-acetyl-neuraminide alpha-2,8-sialyltransferase 5 (Mus musculus).